Glycan: UDP-AATGal
KEGG glycan G13194
Also called: UDP-D-FucNAc4N; UDP-2-acetamido-4-amino-2,4,6-trideoxygalactose; (UDP-FucNAc4N)1

Properties
* Composition: (UDP-FucNAc4N)1

Reactions
* UDP-AATGal + di-trans,poly-cis-Undecaprenyl phosphate <=> G13195 + UMP (R12816, EC 2.7.8.-)
* UDP-2-acetamido-4-dehydro-2,6-dideoxyglucose + L-Glutamate <=> UDP-AATGal + 2-Oxoglutarate (R12906, EC 2.6.1.-)

Pathways
* Teichoic acid biosynthesis (map00552)

Comment
* Same as: C22575

References
* Han X et al. Structural and functional studies of Spr1654: an essential aminotransferase in teichoic acid biosynthesis in Streptococcus pneumoniae. Open Biol 8:170248 (2018) PMID:29669826
